A drug

## Properties
- Formula: C32H31F9N4O5
- Exact mass: 722.2151
- Mol weight: 722.60

## Efficacy
- Antidyslipidemia, Cholesteryl ester transfer protein inhibitor

## Targets
- CETP

## Pathways of the targets
- Cholesterol metabolism (hsa04979)

The drug described above: Obicetrapib (USAN/INN)
KEGG drug D12900

## Classification
- Target-based classification of drugs > Transporters > Other transporters > Channels and pores (TC:1) > CETP

## Comment
- Treatment of dyslipidemia
- Chemical structure group: DG03308

## Cross-references
- CAS: 866399-87-3
- PubChem: 497621313
